Possible Homo sapiens genes, matched automatically to the figure's text: CA3, TRPA1, TRPV1, TLR4, MT-CO2

Caption: Conceptual schematic of Tuina‐related analgesic and anti‐inflammatory pathways across distinct pain‐related cell types. (A) In a nociceptive sensory neuron, Tuina‐associated mechanical stimulation may modulate TRPV1/TRPA1‐dependent Ca2+ influx, activate the NO–sGC–cGMP–PKG pathway, enhance K+ channel‐related hyperpolarization, and reduce neuronal excitability. (B) In a pain‐related inflammatory or neuroimmune cell, Tuina may suppress TLR4–IKK–NF‐κB signaling, thereby reducing pro‐inflammatory mediators such as TNF‐α, IL‐1β, and COX‐2. The schematic is intended as an integrative representation and does not imply that all depicted events occur within a single cell
Paper: Mechanosensitive Ion Channels and Neuroplasticity in Tuina Therapy: Molecular Mechanisms and Therapeutic Implications. Mohammad Nasb, et al. Neural Plast. 2026;2026(NA). PMC13266364, F1
Pathway figure: Conceptual schematic of Tuina‐related analgesic and anti‐inflammatory pathways across distinct pain‐related cell types
